Target: hsa-miR-369-5p
Organism: Homo sapiens
Identifier: MIMAT0001621

Regulation collected from pathway and interaction resources:
HNF4A (Hepatocyte nuclear factor 4-alpha) induces transcription of hsa-miR-369-5p [TransmiR; PMID 23775631]